Pyroptosis on the tumor microenvironment
Switching from Apoptosis to Pyroptosis: Gasdermin-Elicited Inflammation and Antitumor Immunity. Kohsuke Tsuchiya. Int J Mol Sci. 2021 Jan;22(1):426. PMC7794676, F5

Effects of pyroptosis on the tumor microenvironment. (a) With the aid of perforin (PFN), Granzyme A/B (GzmA/B) are delivered from cytotoxic lymphocytes into the cytoplasm of target cancer cells. These Gzms activate GSDMB/E directly or by inducing caspase-3 (Casp3) activation, leading to tumor cell pyroptosis. Pyroptotic tumor cells also appear to activate the tumor microenvironment toward an immunostimulatory state probably through release of DAMPs and cytokines, forming a positive feedback loop in antitumor immunity. These effects of pyroptosis may synergize with immune checkpoint (IC) inhibitors. GSDMB expression is upregulated by IFN-γ. Massive tumor cell pyroptosis induced by CAR T therapy may cause CRS, which depends on a significant release of ATP and consequent activation of the NLRP3 inflammasome in host macrophages. (b) The expression of GSDMC is increased by hypoxia. Macrophage-derived TNF-α induces pyroptosis in tumor cells through the caspase-8-GSDMC pathway. This may account for the formation of necrotic areas found in central hypoxic regions of solid tumors. The sustained induction of pyroptosis in a small population of tumor cells may also induce chronic inflammation that promote tumor progression.

Text mining of the figure suggests these Homo sapiens genes: CASP8, GSDMC, GSDMB, GZMA, GZMB, CASP3, GSDME
Text mining of the figure suggests these Mus musculus genes: Casp8, Gsdmc, Gzma, Gzmb, Casp3, Gsdme
